3,4-Methylenedioxy-N-ethylamphetamine
KEGG compound C22717
Also called: N-Ethyl MDA; N-Ethyl-alpha-methyl-3,4-methylenedioxyphenethylamine

Properties:
  Formula: C12H17NO2
  Exact mass: 207.1259
  Mol weight: 207.27

Classification:
  Narcotics and psychotropics in Japan [br08308.html] > Narcotics by Cabinet Order Article 1 (163 substances)

Cross-references:
  CAS: 82801-81-8
  PubChem: 497620072
